FGF2: innate immunity interactions
Curated in InnateDB. Organism: Homo sapiens.

- HOXA10 transcriptionally upregulates the FGF2 gene (transcriptional regulation; FGF2 DNA). chromatin immunoprecipitation assay, monocyte, histiocytic lymphoma cell, PMID 22493287